EC 3.5.1.28: N-acetylmuramoyl-L-alanine amidase (BRENDA) (part 1 of 7)
Reaction: GlcNAc-MurNAc-L-Ala-D-isoglutaminyl-meso-diaminopimelyl-D-Ala-D-Ala + H2O = N-acetylglucosaminyl-N-acetylmuramic acid + L-Ala-D-isoglutaminyl-meso-diaminopimelyl-D-Ala-D-Ala
Class: Hydrolases > Acting on carbon-nitrogen bonds, other than peptide bonds > In linear amides
Synonyms: More, acetylmuramyl-L-alanine amidase, N-acetylmuramyl-L-alanine amidase, N-acylmuramyl-L-alanine amidase, acetylmuramoyl-alanine amidase, N-acetylmuramic acid L-alanine amidase, acetylmuramyl-alanine amidase, N-acetylmuramylalanine amidase, murein hydrolase, N-acetylmuramoyl-L-alanine amidase type I, N-acetylmuramoyl-L-alanine amidase type II, Autolysin, endolysin, Peptidoglycan hydrolase, Cell wall hydrolase, Lytic amidase, Mucopeptide aminohydrolase, N-acetylmuramoyl-L-alanine amidase, ORFL3, T3 lysozyme, T7 lysozyme, lysostaphin, LytA, AtlE, CwhA, PGRP-L, peptidoglycan recognition protein-L, AmpD, 1,6-anhydro-N-acetylmuramyl-L-alanine amidase, anhydroMurNAc-L-Ala amidase, LytA-like N-acetylmuramoyl-L-alanine amidase, LytAB6, LytAHER, Sle1, PGRP-SB1, Skl, PGLYRP2, peptidoglycan recognition protein 2, NAMLAA, Nacetylmuramoyl-L-alanine amidase activity, N-acetyl-muramoyl-L-alanine amidase, SleC, N-acetylmuramoyl-l-alanine amidase B, AmiB, 1,6-anhydro-N-acetylmuramic acid-L-alanine amidase, peptidoglycan recognition protein SC1a, PGRP, AMI1, N-acetyl muramyl-L-alanine amidase, autolysin E, AmiE, LysBPS13, NAM-amidase, LytN, AmiD, MurnAc-lAA, peptidoglycan aminohydrolase, NAMLA amidase, amidase 3, peptidoglycan amidase, PlyCpAmi, CwlB protein, Rv3717, Mtb peptidoglycan amidase, Lytmu1/6, cell wall amidase, AmiC2, Npun_F1846, PGRP-S4, short peptidoglycan recognition protein 4, AmiC, cell separation amidase, GC-AmiC, phage endolysin, PlyCP39O, amidase-hydrolase, PlyCP26F, phi26F_gp22, phiCP26F endolysin, bacteriophage phiGVE2 amidase, phiGVE2 endolysin, GRCS_0011, PlyGRCS, RS15875, cwlC, RC0497, PG amidase, AmiA, PlyPl23, MSMEG_6281, LysSA97, SA97_036, spore cortex lytic enzyme, CwlJ1
MetaCyc pathways: peptidoglycan recycling I; peptidoglycan recycling II

Protein:
- Bacillus subtilis, Bacillus subtilis 168, Staphylococcus aureus, Escherichia coli, Homo sapiens, Streptomyces globisporus, Mus musculus, Escherichia phage T7, Streptococcus pneumoniae, Priestia megaterium, Lederbergia lentus, Paenibacillus polymyxa, Dubowvirus dv11, Pneumococcal bacteriophage HB-3, Listeria monocytogenes, Pseudomonas aeruginosa, Citrobacter freundii, Staphylococcus epidermidis, Lysobacter sp., Clostridium perfringens, Vibrio anguillarum, Drosophila melanogaster, Staphylococcus simulans, Streptococcus pneumoniae P046, Bacillus cereus phage, Bacillus cereus phage BPS13, Bacillus thuringiensis, Bacillus thuringiensis HD73, Bombyx mori, Neisseria gonorrhoeae, Neisseria gonorrhoeae MS11 [Rogers 1984, Oshida 1995, Vanderwinkel 1987, Vanderwinkel 1985, Mollner 1984, Kawata 1984, Valinger 1982, Vanderwinkel 1984, Niwano 1980, Kleppe 1977, Lindsay 1976, Höltje 1976, Van Heijenoort 1975, Herbold 1975, Chan 1972, Singer 1972, Aono 1996, Kwahara 1997, Navarre 1999, Hoijer 1997, Romero 1990, McLauthlan 1997, Foster 1995, Smith 1995, Hoijer 1996]
- further papers [Diaz 1992, Watt 1997, Vanderwinkel 1990, De Pauw 1995, Genereux 2004, Heilmann 2003, Kajimura 2005, Tsfasman 2007, Kumazawa 2007, Ahn 2006, Garver 2006, Kumar 2008, Luetzner 2009, Litzinger 2010, Domenech 2011, Park 2012, Frankel 2011, Chen 2018, Yang 2017, Lenz 2016]
- K-12; Escherichia coli [Parquet 1983]
- NMSCC 061; Streptococcus milleri, Streptococcus milleri NMSCC 061 [Beukes 2000]
- gene amiC, several strains, overview; Neisseria gonorrhoeae [Garcia 2006]
- gene skl; Streptococcus mitis, Streptococcus mitis SK137 [Llull 2006]
- phage mu1/6 Q7Y4H8; Streptomyces [Farkasovska 2016]
- reclassified as Listonella anguillarum; Vibrio anguillarum [Hong 2007]
- serotype 14 strain Tupelo; Streptococcus pneumoniae [Moscoso 2010]
- strain ATCC6879; Citrobacter freundii [Lee 2009]
- strain PA01, gene amiB; Pseudomonas aeruginosa [Scheurwater 2007]
- strains R6 and TIGR4 and clinical isolate 033806; Streptococcus pneumoniae [Okumura 2009]
- strains SVMC28and R36A; Streptococcus pneumoniae [Frias 2009]
- subsp. kurstaki, orf bt2494, gene cwlB; Bacillus thuringiensis, Bacillus thuringiensis HD73 [Yang 2013]
- various strains; Streptomyces sp. [Ghuysen 1969]
- A0A1J9W3F9; Bacillus anthracis [Wu 2015]
- A0AAP3YI41 (Bacillus velezensis); Bacillus amyloliquefaciens, Bacillus amyloliquefaciens TCCC11018 [Zhang 2024]
- A6M970; Geobacillus virus E2 [Swift 2015]
- amiC (A0A0H3C9I3); Caulobacter vibrioides, Caulobacter vibrioides CB15N, Caulobacter vibrioides NA1000 [Dubey 2018]
- amiC (Q5F6P7); Neisseria gonorrhoeae, Neisseria gonorrhoeae ATCC 700825, Neisseria gonorrhoeae FA 1090 [Young 2019]
- amiD (P75820); Escherichia coli [Uehara 2007, Pennartz 2009, Kerff 2010]
- B5L7M5 (strain ATCC 43809); Staphylococcus lugdunensis [Bourgeois 2009]
- B6CXF7; Clostridium phage phiCP39-O [Swift 2015]
- BB_0666 (O51610); Borreliella burgdorferi, Borreliella burgdorferi B31 [Yang 2009]
- cwhA (P81717); Achromobacter lyticus [Li 2000]
- cwlD (A0A0H2YSJ7) (from strain 13124; gene cwlD); Clostridium perfringens [Tillman 2013]
- F2VHX9; Clostridium phage phiCP26F [Swift 2015]
- GRCS_0011 (W6E9L0); Staphylococcus phage GRCS [Linden 2015]
- HP_0772 (O25464); Helicobacter pylori, Helicobacter pylori 26695, Helicobacter pylori ATCC 700392 [Chaput 2016]
- IBBPl23_21 (R9VY83) (i.e. Paenibacillus larvae phage phiIBB_Pl23 or Paenibacillus larvae bacteriophage); Paenibacillus phage phiIBB_P123 [Oliveira 2015]
- lytA (P06653); Streptococcus pneumoniae [Fernandez-Tornero 2002]
- lytA (Q706F5) (Streptococcus mitis bacteriophage PHIB6); Streptococcus mitis B6 [Romero 2004]
- lytA (Q706F5), lytA (Q706F9) (lytA (Q706F5): Streptococcus mitis bacteriophage PHIB6; lytA (Q706F9): Streptococcus mitis bacteriophage PHIHER; isolated from Streptococcus mitis strain HER1055); Streptococcus mitis [Romero 2004]
- lytA (Q706F9) (Streptococcus mitis bacteriophage PHIHER; isolated from Streptococcus mitis strain HER1055); Streptococcus mitis HER1055 [Romero 2004]
- MSMEG_6281 (A0R5R2); Mycolicibacterium smegmatis, Mycolicibacterium smegmatis ATCC 700084, Mycolicibacterium smegmatis mc(2)155 [Senzani 2017]
- Npun_F1846 (B2J2S4); Nostoc punctiforme, Nostoc punctiforme ATCC 29133 [Buettner 2016]
- PGLYRP2 (Q96PD5); Homo sapiens [Wang 2003]
- PGLYRP2 (Q96PD5) (PGLYRP2; gene pglyrp2); Homo sapiens [Zhang 2005]
- PGRP-SB1 (Q70PY2) (gene PGRP-SB1 or CG9681; gene PGRP-SB1 or CG9681); Drosophila melanogaster [Mellroth 2006, Mellroth 2003]
- PlyG (Q8LTE6); Bacillus phage gamma [Kikkawa 2008]
- Q63AE6; Bacillus cereus, Bacillus cereus E33L [Bourguet 2012]
- RC0497 (Q92IC3); Rickettsia conorii, Rickettsia conorii Malish 7 [Patel 2020]
- Rv3717 (I6Y4D2); Mycobacterium tuberculosis, Mycobacterium tuberculosis H37Rv [Prigozhin 2013]
- SA97_036 (A0A0F6N3N1) (i.e. Staphylococcus aureus phage SA97); Staphylococcus phage SA97 [Chang 2017]

Reaction and mechanism:
- GlcNAc-MurNAc-L-Ala-D-isoglutaminyl-meso-diaminopimelyl-D-Ala-D-Ala + H2O = N-acetylglucosaminyl-N-acetylmuramic acid + L-Ala-D-isoglutaminyl-meso-diaminopimelyl-D-Ala-D-Ala (catalytic mechanism); Citrobacter freundii [Genereux 2004]

Natural substrates and products:
- AmiE hydrolyzes the N-acetylmuramoyl-L-Ala bond of N-acetylmuramic acid peptides releasing N-acetylglucosamine, N-acetylmuramic acid, and peptides, but does not hydrolyze this bond of muropeptides containing N-acetylglucosamine at the nonreducing end; Bacillus subtilis, Bacillus subtilis 168 [Litzinger 2010]
- AmpD is involved in both peptidoglycan recycling and beta-lactamase induction; Citrobacter freundii [Genereux 2004]
- AtlE is involved in the initial attachment of the cells to polymer surfaces and thus in biofilm formation; Staphylococcus epidermidis [Heilmann 2003]
- N-acetylmuramoyl-L-alanine amidase LytA shows the greatest efficiency in disintegrating Streptococcus pneumoniae biofilms. Biofilms formed by Streptococcus pseudopneumoniae and Streptococcus oralis are not destroyed by the Streptococcus pneumoniae autolysin LytA; Streptococcus pneumoniae, Streptococcus pneumoniae P046 [Domenech 2011]
- bacteriolytic/cell wall hydrolytic amidase; Achromobacter lyticus [Li 2000]
- cell walls are treated with enzyme PlyGRCS, revealing that the catalytic activity is an amidase or endopeptidase, PlyGRCS spectrum of lytic activity, overview. The enzyme shows N-acetylmuramoyl-L-alanine amidase activity; Staphylococcus phage GRCS [Linden 2015]
- determination of the sites of Bacillus thuringiensis cell wall cleavage by the enzyme, overview; Bacillus thuringiensis, Bacillus thuringiensis HD73 [Yang 2013]
- enzyme AmiC displays high basal activity on peptidoglycan. Gonococcal AmiC (GC-AmiC) activity on whole GC sacculi, solubilization of whole gonococcal sacculi; Neisseria gonorrhoeae, Neisseria gonorrhoeae MS11 [Lenz 2016]
- in Caulobacter crescentus cell division protein FtsN interacts with both endopeptidase DipM and N-acetylmuramoyl-L-alanine amidase AmiC; Caulobacter vibrioides, Caulobacter vibrioides CB15N, Caulobacter vibrioides NA1000 [Dubey 2018]
- recombinant enzyme CwlJ1 shows activity against the spore cortical fragments of Bacillus anthracis when added exogenously. CwlJ1 is active on both decoated spores and spore cortical fragments. The Bacillus spore cortex is composed of a thick layer of peptidoglycan (PG) containing alternating beta-1,4 linked N-acetylglucosamine (NAG), N-acetylmuramic acid (NAM), and muramic acid-delta-lactam (MAL) residues, with NAM residues attached to either tetrapeptide (TP) or a single L-Ala residue; Bacillus anthracis [Wu 2015]
- the enzyme cleaves the amide linkage between the stem peptides and the lactyl moiety of muramoyl residues in bacterial cell wall heteropolymer peptidoglycan; Pseudomonas aeruginosa [Scheurwater 2007]
- the enzyme performs cell wall lysis; Streptococcus mitis, Streptococcus mitis HER1055, Streptococcus mitis B6 [Romero 2004]
- the enzyme performs cell wall lysis and is important in cell separation of Staphylococcus aureus; Staphylococcus aureus [Kajimura 2005]
- the enzyme performs cell wall lysis as peptidoglycan-degrading amidase, but can also promote autolysis in Neisseria gonorrhoeae, other enzymes are also involved in autolysis; Neisseria gonorrhoeae [Garcia 2006]
- the enzyme performs cell wall lysis, and shows antibacterial activity against Bacillus megaterium; Drosophila melanogaster [Mellroth 2006]
- the enzyme shows very high lytic activity against Bacillus anthracis strain Sterne and Bacillus thuringiensis strain 97-27 isolates. More than 90% of the Bacillus anthracis cells are lysed by 1 nM protein and 99% are lysed by 50 nM protein in 60 min. Exposure to 10 nM for 10 min results in significantly less than 1% survival; Bacillus cereus, Bacillus cereus E33L [Bourguet 2012]
- 1,6-anhydro-MurNAc-L-Ala-gamma-D-Glu-m-DAP + H2O -> 1,6-anhydro-MurNAc + L-Ala-gamma-D-Glu-m-DAP; Citrobacter freundii [Lee 2009]
- 1,6-anhydro-MurNAc-L-Ala-gamma-D-Glu-m-DAP-D-Ala-D-Ala + H2O -> 1,6-anhydro-MurNAc + L-Ala-gamma-D-Glu-m-DAP-D-Ala-D-Ala; Citrobacter freundii [Lee 2009]
- 1,6-anhydro-N-acetylmuramic acid-tripeptide + H2O -> ?; Escherichia coli [Uehara 2007]
- 4-O-beta-D-GlcNAc-1,6-anhydro-MurNAc-L-Ala-gamma-D-Glu-m-DAP-D-Ala-D-Ala + H2O -> ? (the substrate is likely not turned over in vitro by AmpD); Citrobacter freundii [Lee 2009]
- bacterial peptidoglycan + H2O -> ?; Citrobacter freundii [Lee 2009]
- N-acetylmuramoyl-L-alanine + H2O -> N-acetylmuramate + L-alanine (the enzyme performs cell wall lysis by cleavage of N-acetylmuramoyl-L-alanine bonds in dimeric cross-bridges that interlink the two murein strands in the peptidoglycan, the immunostimulatory properties of PGRP-SC1B-degraded peptidoglycan are highly reduced); Drosophila melanogaster [Mellroth 2003]
- peptidoglucan + H2O -> ? (cell autolysis, LytA rules the self-destruction of pneumococcal cells through degradation of their peptidoglycan backbone, LytA is an important pneumococcal virulence factor); Streptococcus pneumoniae [Fernandez-Tornero 2002]
- peptidoglycan + H2O -> ?; Escherichia coli, Vibrio anguillarum, Pseudomonas aeruginosa, Bacillus cereus phage, Bacillus cereus phage BPS13, Staphylococcus aureus [Uehara 2007, Ahn 2006, Scheurwater 2007, Park 2012, Frankel 2011]
- peptidoglycan + H2O -> ? (enzyme is required for the recognition of peptidoglycan, a component of bacterial cell walls, and therefore critical for the immune response); Drosophila melanogaster [Garver 2006]

References:
[Rogers 1984] Rogers, H.J.; Taylor, C.; Rayter, S.; Ward, J.B. Purification and properties of autolytic endo-beta-N-acetylglucosaminidase and the N-acetylmuramyl-L-alanine amidase from Bacillus subtilis strain 168 (1984), J. Gen. Microbiol., 130, 2395-2402.
[Oshida 1995] Oshida, T.; Sugai, M.; Komatsuzawa, H.; Hong, Y.M.; Suginaka, H.; Tomasz, A. A Staphylococcus aureus autolysin that has an N-acetylmuramoyl-L-alanine amidase domain and an endo-beta-N-acetylglucosaminidase domain: cloning, sequence analysis, and characterization (1995), Proc. Natl. Acad. Sci. USA, 92, 285-289.
[Vanderwinkel 1987] Vanderwinkel, E.; De Vlieghere, M.; Charles, P.; Baptist, V. Nature of the interactions involved in the lipid-protein complexes of the Escherichia coli N-acetylmuramoyl-L-alanine amidase (1987), Biochim. Biophys. Acta, 913, 238-244.
[Vanderwinkel 1985] Vanderwinkel, E.; De Vlieghere, M. Modulation of Escherichia coli N-acetylmuramoyl-L-alanine amidase activity by phosphatidylglycerol (1985), Biochim. Biophys. Acta, 838, 54-59.
[Mollner 1984] Mollner, S.; Braun, V. Murein hydrolase (N-acetyl-muramyl-L-alanine amidase) in human serum (1984), Arch. Microbiol., 140, 171-177.
[Kawata 1984] Kawata, S.; Takemura, T.; Takase, Y.; Yokogawa, K. Purification and characterization of N-acetylmuramyl-L-alanine amidase from Streptomyces globisporus 1829 (1984), Agric. Biol. Chem., 48, 261-269.
[Parquet 1983] Parquet, C.; Flouret, B.; Leduc, M.; Hirota, Y.; van Heijenoort, J. N-Acetylmuramoyl-L-alanine amidase of Escherichia coli K12. Possible physiological functions (1983), Eur. J. Biochem., 133, 371-377.
[Valinger 1982] Valinger, Z.; Ladesic, B.; Tomasic, J. Partial purification and characterization of N-acetylmuramyl-L-alanine amidase from human and mouse serum (1982), Biochim. Biophys. Acta, 701, 63-71.
[Vanderwinkel 1984] Vanderwinkel, E.; De Vlieghere, M.; De Tanhoffer De Volcsey, L. Activity of N-acetylmuramoyl-L-alanine amidase in phospholipidic enviroments (1984), Biochim. Biophys. Acta, 663, 46-57.
[Niwano 1980] Niwano, M.; Fujita, H. Two fractions of N-acetylmuramyl-L-alanine amidase with different functions isolated from Bacillus subtilis 168 cells (1980), Agric. Biol. Chem., 44, 2129-2133.
[Kleppe 1977] Kleppe, G.; Jensen, H.B.; Pryme, J.F. Purification and characterization of the lytic enzyme N-acetylmuramyl-L-alanine amidase of bacteriophage T7 (1977), Eur. J. Biochem., 76, 317-326.
[Lindsay 1976] Lindsay, B.; Glaser, L. Characterization of the N-acetylmuramic acid L-alanine amidase from Bacillus subtilis (1976), J. Bacteriol., 127, 803-811.
[Höltje 1976] Höltje, J.V.; Tomasz, A. Purification of the pneumococcal N-acetylmuramyl-L-alanine amidase to biochemical homogeneity (1976), J. Biol. Chem., 251, 4199-4207.
[Van Heijenoort 1975] Van Heijenoort, J.; Parquet, C.; Flouret, B.; Van Heijenoort, Y. Envelope-bound N-acetylmuramyl-L-alanine amidase of Escherichia coli K 12. Purification and properties of the enzyme (1975), Eur. J. Biochem., 58, 611-619.
[Herbold 1975] Herbold, D.R.; Glaser, L. Bacillus subtilis N-acetylmuramic acid L-alanine amidase (1975), J. Biol. Chem., 250, 1676-1682.
[Chan 1972] Chan, L.; Glaser, L. Purification of N-acetylmuramic acid-L-alanine amidase from Bacillus megaterium (1972), J. Biol. Chem., 247, 5391-5397.
[Singer 1972] Singer, H.J.; Wise, E.M.; Park, J.T. Properties and purification of N-acetylmuramyl-L-alanine amidase from Staphylococcus aureus H (1972), J. Bacteriol., 112, 932-939.
[Ghuysen 1969] Ghuysen, J.M.; Dierickx, L.; Coyette, J.; Leyh-Bouille, M.; Guinand, M.; Campbell, J.N. An improved technique for the preparation of Streptomyces peptidases and N-acetylmuramyl-L-alanine amidase active on bacterial wall peptidoglycans (1969), Biochemistry, 8, 213-222.
[Aono 1996] Aono, R.; Sanada, T.; Horikoshi, K. Purification and Characterization of Cell Wall-associated N-Acetylmuramyl-L-alanine Amidase from Alkaliphilic Bacillus lentus C-125. (1996), Biosci. Biotechnol. Biochem., 60, 1140-1145.
[Kwahara 1997] Kwahara, S.; Utsunomiya, C.; Ishikawa, S.; Sekiguchi, J. Purification and characterization of an autolysin of Bacillus polymyxa var. colistinus which is most active at acidic pH (1997), J. Ferment. Bioeng., 83, 419-422.
[Navarre 1999] Navarre, W.W.; Ton-That, H.; Faull, K.F.; Schneewind, O. Multiple enzymatic activities of the murein hydrolase from Staphylococcal phage phi 11. Identification of a D-alanyl-glycine endopeptidase activity (1999), J. Biol. Chem., 274, 15847-15856.
[Hoijer 1997] Hoijer, M.A.; Melief, M.J.; Calafat, J.; Roos, D.; van den Beemd, R.W.M.; van Dongen, J.J.M.; Hazenberg, M.P. Expression and intracellular localization of the human N-acetylmuramyl-L-alanine amidase, a bacertial cell wall-degrading enzyme (1997), Blood, 90, 1246-1254.
[Romero 1990] Romero, A.; Lopez, R.; Garcia, P. Characterization of the pneumococcal bacteriophage HB-3 amidase: cloning and expression in Escherichia coli (1990), J. Virol., 64, 137-142.
[McLauthlan 1997] McLauthlan, A.M.; Foster, S.J. Characterisation of the peptidoglycan hydrolases of Listeria monocytogenes EGD (1997), FEMS Microbiol. Lett., 152, 149-154.
[Foster 1995] Foster, S.J. Molecular characterization and functional analysis fo the major autolysin of Staphylococcus aureus 8325/4 (1995), J. Bacteriol., 177, 5723-5725.
[Smith 1995] Smith, T.J.; Foster, S.J. Characterization of the involvement of two compensatory autolysins in mother cell lysis during sporulation of Bacillus subtilis 168 (1995), J. Bacteriol., 177, 3855-3862.
[Beukes 2000] Beukes, M.; Bierbaum, G.; Sahl, H.G.; Hastings, J.W. Purification and partial characterization of a murein hydrolase, Millericin B, produced by Streptococcus milleri NMSCC 061 (2000), Appl. Environ. Microbiol., 66, 23-28.
[Hoijer 1996] Hoijer, M.A.; Melief, M-J.; Keck, W.; Hazenberg, M.P. Purification and characterization of N-acetylmuramyl-L-alanine amidase from human plasma using monoclonal antibodies (1996), Biochim. Biophys. Acta, 1289, 57-64.
[Diaz 1992] Diaz, E.; Lopez, R.; Garcia, J.L. Role of the major pneumococcal autolysin in the atypical response of a clinical isolate of Streptococcus pneumoniae (1992), J. Bacteriol., 174, 5508-5515.
[Watt 1997] Watt, S.R.; Clarke, A.J. Isolation, purification, and characterization of the major autolysin from Pseudomonas aeruginosa (1997), Can. J. Microbiol., 43, 1054-1062.
[Vanderwinkel 1990] Vanderwinkel, E.; De Vlieghere, M.; De Pauw, P.; Cattalini, N.; Ledoux, V.; Gigot, D.; Ten Have, J.P. Purification and characterization of N-acetylmuramoyl-L-alanine amidase from human serum (1990), Biochim. Biophys. Acta, 1039, 331-338.
[De Pauw 1995] De Pauw, P; Neyt, C.; Vanderwinkel, E.; Wattiez, R.; Falmagne, P. Characterization of human serum N-acetylmuramyl-L-alanine amidase purified by affinity chromatography (1995), Protein Expr. Purif., 6, 371-378.
[Genereux 2004] Genereux, C.; Dehareng, D.; Devreese, B.; Van Beeumen, J.; Frere, J.M.; Joris, B. Mutational analysis of the catalytic centre of the Citrobacter freundii AmpD N-acetylmuramyl-L-alanine amidase (2004), Biochem. J., 377, 111-120.
[Li 2000] Li, S.; Norioka, S.; Sakiyama, F. Purification, characterization, and primary structure of a novel cell wall hydrolytic amidase, CwhA, from Achromobacter lyticus (2000), J. Biochem., 127, 1033-1039.
[Wang 2003] Wang, Z.M.; Li, X.; Cocklin, R.R.; Wang, M.; Fukase, K.; Inamura, S.; Kusumoto, S.; Gupta, D.; Dziarski, R. Human peptidoglycan recognition protein-L is an N-acetylmuramoyl-L-alanine amidase (2003), J. Biol. Chem., 278, 49044-49052.
[Fernandez-Tornero 2002] Fernandez-Tornero, C.; Garcia, E.; Lopez, R.; Gimenez-Gallego, G.; Romero, A. Two new crystal forms of the choline-binding domain of the major pneumococcal autolysin: insights into the dynamics of the active homodimer (2002), J. Mol. Biol., 321, 163-173.
[Heilmann 2003] Heilmann, C.; Thumm, G.; Chhatwal, G.S.; Hartleib, J.; Uekotter, A.; Peters, G. Identification and characterization of a novel autolysin (Aae) with adhesive properties from Staphylococcus epidermidis (2003), Microbiology, 149, 2769-2778.
[Mellroth 2006] Mellroth, P.; Steiner, H. PGRP-SB1: an N-acetylmuramoyl L-alanine amidase with antibacterial activity (2006), Biochem. Biophys. Res. Commun., 350, 994-999.
[Zhang 2005] Zhang, Y.; Van der Fits, L.; Voerman, J.S.; Melief, M.; Laman, J.D.; Wang, M.; Wang, H.; Wang, M.; Li, X.; Walls, C.D.; Gupta, D.; Dziarski, R. Identification of serum N-acetylmuramoyl-L-alanine amidase as liver peptidoglycan recognition protein 2 (2005), Biochim. Biophys. Acta, 1752, 34-46.
[Llull 2006] Llull, D.; Lopez, R.; Garcia, E. Skl, a novel choline-binding N-acetylmuramoyl-L-alanine amidase of Streptococcus mitis SK137 containing a CHAP domain (2006), FEBS Lett., 580, 1959-1964.
[Romero 2004] Romero, P.; Lopez, R.; Garcia, E. Characterization of LytA-like N-acetylmuramoyl-L-alanine amidases from two new Streptococcus mitis bacteriophages provides insights into the properties of the major pneumococcal autolysin (2004), J. Bacteriol., 186, 8229-8239.
[Garcia 2006] Garcia, D.L.; Dillard, J.P. AmiC functions as an N-acetylmuramyl-l-alanine amidase necessary for cell separation and can promote autolysis in Neisseria gonorrhoeae (2006), J. Bacteriol., 188, 7211-7221.
[Mellroth 2003] Mellroth, P.; Karlsson, J.; Steiner, H. A scavenger function for a Drosophila peptidoglycan recognition protein (2003), J. Biol. Chem., 278, 7059-7064.
[Kajimura 2005] Kajimura, J.; Fujiwara, T.; Yamada, S.; Suzawa, Y.; Nishida, T.; Oyamada, Y.; Hayashi, I.; Yamagishi, J.; Komatsuzawa, H.; Sugai, M. Identification and molecular characterization of an N-acetylmuramyl-L-alanine amidase Sle1 involved in cell separation of Staphylococcus aureus (2005), Mol. Microbiol., 58, 1087-1101.
[Tsfasman 2007] Tsfasman, I.M.; Sitkin, B.V.; Lysanskaya, V.Y.; Stepnaya, O.A.; Kulaev, I.S. Substrate specificity and some physicochemical properties of autolytic enzymes of the bacterium Lysobacter sp. XL 1 (2007), Biochemistry, 72, 760-765.
[Kumazawa 2007] Kumazawa, T.; Masayama, A.; Fukuoka, S.; Makino, S.; Yoshimura, T.; Moriyama, R. Mode of action of a germination-specific cortex-lytic enzyme, SleC, of Clostridium perfringens S40 (2007), Biosci. Biotechnol. Biochem., 71, 884-892.
[Hong 2007] Hong, G.E.; Kim, D.G.; Bae, J.Y.; Ahn, S.H.; Bai, S.C.; Kong, I.S. Species-specific PCR detection of the fish pathogen, Vibrio anguillarum, using the amiB gene, which encodes N-acetylmuramoyl-L-alanine amidase (2007), FEMS Microbiol. Lett., 269, 201-206.
[Uehara 2007] Uehara, T.; Park, J.T. An anhydro-N-acetylmuramyl-L-alanine amidase with broad specificity tethered to the outer membrane of Escherichia coli (2007), J. Bacteriol., 189, 5634-5641.
[Ahn 2006] Ahn, S.; Kim, D.; Jeong, S.; Hong, G.; Kong, I. Isolation of N-acetylmuramoyl-L-alanine amidase gene (amiB) from Vibrio anguillarum and the effect of amiB gene deletion on stress responses (2006), J. Microbiol. Biotechnol., 16, 1416-1421.
[Garver 2006] Garver, L.S.; Wu, J.; Wu, L.P. The peptidoglycan recognition protein PGRP-SC1a is essential for Toll signaling and phagocytosis of Staphylococcus aureus in Drosophila (2006), Proc. Natl. Acad. Sci. USA, 103, 660-665.
[Scheurwater 2007] Scheurwater, E.M.; Pfeffer, J.M.; Clarke, A.J. Production and purification of the bacterial autolysin N-acetylmuramoyl-l-alanine amidase B from Pseudomonas aeruginosa (2007), Protein Expr. Purif., 56, 128-137.
[Pennartz 2009] Pennartz, A.; Genereux, C.; Parquet, C.; Mengin-Lecreulx, D.; Joris, B. Substrate-induced inactivation of the Escherichia coli AmiD N-acetylmuramoyl-L-alanine amidase highlights a new strategy to inhibit this class of enzyme (2009), Antimicrob. Agents Chemother., 53, 2991-2997.
[Kumar 2008] Kumar, J.K. Lysostaphin: an antistaphylococcal agent (2008), Appl. Microbiol. Biotechnol., 80, 555-561.
[Luetzner 2009] Luetzner, N.; Paetzold, B.; Zoll, S.; Stehle, T.; Kalbacher, H. Development of a novel fluorescent substrate for Autolysin E, a bacterial type II amidase (2009), Biochem. Biophys. Res. Commun., 380, 554-558.
[Kikkawa 2008] Kikkawa, H.S.; Ueda, T.; Suzuki, S.; Yasuda, J. Characterization of the catalytic activity of the gamma-phage lysin, PlyG, specific for Bacillus anthracis (2008), FEMS Microbiol. Lett., 286, 236-240.
[Bourgeois 2009] Bourgeois, I.; Camiade, E.; Biswas, R.; Courtin, P.; Gibert, L.; Goetz, F.; Chapot-Chartier, M.P.; Pons, J.L.; Pestel-Caron, M. Characterization of AtlL, a bifunctional autolysin of Staphylococcus lugdunensis with N-acetylglucosaminidase and N-acetylmuramoyl-l-alanine amidase activities (2009), FEMS Microbiol. Lett., 290, 105-113.
[Yang 2009] Yang, Y.; Li, C. Transcription and genetic analyses of a putative N-acetylmuramyl-L-alanine amidase in Borrelia burgdorferi (2009), FEMS Microbiol. Lett., 290, 164-173.
[Okumura 2009] Okumura, R.; Hoshino, K.; Otani, T.; Yamamoto, T. Quinolones with enhanced bactericidal activity induce autolysis in Streptococcus pneumoniae (2009), Chemotherapy, 55, 262-269.
[Lee 2009] Lee, M.; Zhang, W.; Hesek, D.; Noll, B.C.; Boggess, B.; Mobashery, S. Bacterial AmpD at the crossroads of peptidoglycan recycling and manifestation of antibiotic resistance (2009), J. Am. Chem. Soc., 131, 8742-8743.
[Frias 2009] Frias, M.J.; Melo-Cristino, J.; Ramirez, M. The autolysin LytA contributes to efficient bacteriophage progeny release in Streptococcus pneumoniae (2009), J. Bacteriol., 191, 5428-5440.
[Litzinger 2010] Litzinger, S.; Duckworth, A.; Nitzsche, K.; Risinger, C.; Wittmann, V.; Mayer, C. Muropeptide rescue in Bacillus subtilis involves sequential hydrolysis by beta-N-acetylglucosaminidase and N-acetylmuramyl-L-alanine amidase (2010), J. Bacteriol., 192, 3132-3143.
[Moscoso 2010] Moscoso, M.; Domenech, M.; Garcia, E. Vancomycin tolerance in clinical and laboratory Streptococcus pneumoniae isolates depends on reduced enzyme activity of the major LytA autolysin or cooperation between CiaH histidine kinase and capsular polysaccharide (2010), Mol. Microbiol., 77, 1052-1064.
[Domenech 2011] Domenech, M.; Garcia, E.; Moscoso, M. In vitro destruction of Streptococcus pneumoniae biofilms with bacterial and phage peptidoglycan hydrolases (2011), Antimicrob. Agents Chemother., 55, 4144-4148.
[Bourguet 2012] Bourguet, F.A.; Souza, B.E.; Hinz, A.K.; Coleman, M.A.; Jackson, P.J. Characterization of a novel lytic protein encoded by the Bacillus cereus E33L gene ampD as a Bacillus anthracis antimicrobial protein (2012), Appl. Environ. Microbiol., 78, 3025-3027.
[Park 2012] Park, J.; Yun, J.; Lim, J.A.; Kang, D.H.; Ryu, S. Characterization of an endolysin, LysBPS13, from a Bacillus cereus bacteriophage (2012), FEMS Microbiol. Lett., 332, 76-83.
[Frankel 2011] Frankel, M.B.; Hendrickx, A.P.; Missiakas, D.M.; Schneewind, O. LytN, a murein hydrolase in the cross-wall compartment of Staphylococcus aureus, is involved in proper bacterial growth and envelope assembly (2011), J. Biol. Chem., 286, 32593-32605.
[Kerff 2010] Kerff, F.; Petrella, S.; Mercier, F.; Sauvage, E.; Herman, R.; Pennartz, A.; Zervosen, A.; Luxen, A.; Fr่re, J.; Joris, B.; Charlier, P. Specific structural features of the N-acetylmuramoyl-L-alanine amidase amid from Escherichia coli and mechanistic implications for enzymes of this family (2010), J. Mol. Biol., 397, 249-259.
[Tillman 2013] Tillman, G.; Simmons, M.; Garrish, J.; Seal, B. Expression of a Clostridium perfringens genome-encoded putative N-acetylmuramoyl-L-alanine amidase as a potential antimicrobial to control the bacterium (2013), Arch. Microbiol., 195, 675-681.
[Yang 2013] Yang, J.; Peng, Q.; Chen, Z.; Deng, C.; Shu, C.; Zhang, J.; Huang, D.; Song, F. Transcriptional regulation and characteristics of a novel N-acetylmuramoyl-L-alanine amidase gene involved in Bacillus thuringiensis mother cell lysis (2013), J. Bacteriol., 195, 2887-2897.
[Prigozhin 2013] Prigozhin, D.M.; Mavrici, D.; Huizar, J.P.; Vansell, H.J.; Alber, T. Structural and biochemical analyses of Mycobacterium tuberculosis N-acetylmuramyl-L-alanine amidase Rv3717 point to a role in peptidoglycan fragment recycling (2013), J. Biol. Chem., 288, 31549-31555.
[Chen 2018] Chen, X.; Gao, T.; Peng, Q.; Zhang, J.; Chai, Y.; Song, F. Novel cell wall hydrolase CwlC from Bacillus thuringiensis is essential for mother cell lysis (2018), Appl. Environ. Microbiol., 84, e02640-17 .
[Chang 2017] Chang, Y.; Ryu, S. Characterization of a novel cell wall binding domain-containing Staphylococcus aureus endolysin LysSA97 (2017), Appl. Microbiol. Biotechnol., 101, 147-158 .
[Linden 2015] Linden, S.; Zhang, H.; Heselpoth, R.; Shen, Y.; Schmelcher, M.; Eichenseher, F.; Nelson, D. Biochemical and biophysical characterization of PlyGRCS, a bacteriophage endolysin active against methicillin-resistant Staphylococcus aureus (2015), Appl. Microbiol. Biotechnol., 99, 741-752 .
[Patel 2020] Patel, J.G.; Narra, H.P.; Sepuru, K.M.; Sahni, A.; Golla, S.R.; Sahni, A.; Singh, A.; Schroeder, C.L.C.; Chowdhury, I.H.; Popov, V.L.; Sahni, S.K. Evolution, purification, and characterization of RC0497 a peptidoglycan amidase from the prototypical spotted fever species Rickettsia conorii (2020), Biol. Chem., 401, 249-262c .
[Young 2019] Young, B.F.; Roth, B.M.; Davies, C. 1H, 13C, and 15N resonance assignments of N-acetylmuramyl-L-alanine amidase (AmiC) N-terminal domain (NTD) from Neisseria gonorrhoeae (2019), Biomol. NMR Assign., 13, 63-66 .
[Wu 2015] Wu, X.; Grover, N.; Paskaleva, E.E.; Mundra, R.V.; Page, M.A.; Kane, R.S.; Dordick, J.S. Characterization of the activity of the spore cortex lytic enzyme CwlJ1 (2015), Biotechnol. Bioeng., 112, 1365-1375 .
[Dubey 2018] Dubey, A.; Priyadarshini, R. Amidase activity is essential for medial localization of AmiC in Caulobacter crescentus (2018), Curr. Genet., 64, 661-675 .
[Farkasovska 2016] Farkasovska, J.; Godany, A. Characterization of the N-terminal catalytic domain of Lytmu1/6, an endolysin from Streptomyces aureofaciens Phage mu1/6 (2016), Curr. Microbiol., 73, 602-610 .
[Buettner 2016] Buettner, F.M.; Faulhaber, K.; Forchhammer, K.; Maldener, I.; Stehle, T. Enabling cell-cell communication via nanopore formation structure, function and localization of the unique cell wall amidase AmiC2 of Nostoc punctiforme (2016), FEBS J., 283, 1336-1350 .
[Yang 2017] Yang, P.J.; Zhan, M.Y.; Ye, C.; Yu, X.Q.; Rao, X.J. Molecular cloning and characterization of a short peptidoglycan recognition protein from silkworm Bombyx mori (2017), Insect Mol. Biol., 26, 665-676 .
[Lenz 2016] Lenz, J.D.; Stohl, E.A.; Robertson, R.M.; Hackett, K.T.; Fisher, K.; Xiong, K.; Lee, M.; Hesek, D.; Mobashery, S.; Seifert, H.S.; Davies, C.; Dillard, J.P. Amidase activity of AmiC controls cell separation and stem peptide release and is enhanced by NlpD in Neisseria gonorrhoeae (2016), J. Biol. Chem., 291, 10916-10933 .
[Chaput 2016] Chaput, C.; Ecobichon, C.; Pouradier, N.; Rousselle, J.C.; Namane, A.; Boneca, I.G. Role of the N-acetylmuramoyl-L-alanyl amidase, AmiA, of Helicobacter pylori in peptidoglycan metabolism, daughter cell separation, and virulence (2016), Microb. Drug Resist., 22, 477-486 .
[Oliveira 2015] Oliveira, A.; Leite, M.; Kluskens, L.D.; Santos, S.B.; Melo, L.D.; Azeredo, J. The first Paenibacillus larvae bacteriophage endolysin (PlyPl23) with high potential to control american foulbrood (2015), PLoS ONE, 10, e0132095 .
[Senzani 2017] Senzani, S.; Li, D.; Bhaskar, A.; Ealand, C.; Chang, J.; Rimal, B.; Liu, C.; Joon Kim, S.; Dhar, N.; Kana, B. An Amidase_3 domain-containing N-acetylmuramyl-L-alanine amidase is required for mycobacterial cell division (2017), Sci. Rep., 7, 1140 .
[Swift 2015] Swift, S.M.; Seal, B.S.; Garrish, J.K.; Oakley, B.B.; Hiett, K.; Yeh, H.Y.; Woolsey, R.; Schegg, K.M.; Line, J.E.; Donovan, D.M. A thermophilic phage endolysin fusion to a Clostridium perfringens-specific cell wall binding domain creates an anti-Clostridium antimicrobial with improved thermostability (2015), Viruses, 7, 3019-3034 .
[Zhang 2024] Zhang, J.; Lu, F.; Li, M. Identification and investigation of the effects of N-acetylmuramoyl-L-alanine amidase in Bacillus amyloliquefaciens for the cell lysis and heterologous protein production (2024), Int. J. Biol. Macromol., 256, 128468.